MNXR200368: reaction in the MetaNetX namespace

Reaction: (L-histidyl)adenylate + a tRNAHis = an L-histidyl-[tRNAHis] + AMP
Not balanced or not checked.
Compounds:
- (L-histidyl)adenylate (MNXM1560067; metacycM:CPD-26469), C16H21N8O8P, charge 0, SMILES NC1=NC=NC2=C1N=CN2[C@@H]1O[C@H](COP(=O)([O-])OC(=O)[C@@H]([NH3+])CC2=CNC=N2)[C@@H](O)[C@H]1O
- a tRNAHis (MNXM90878; metacycM:HIS-tRNAs), C28H34N11O21P3*, charge -3, SMILES [*]OP(=O)([O-])OC[C@H]1O[C@@H](N2C=CC(N)=NC2=O)[C@H](O)[C@@H]1OP(=O)([O-])OC[C@H]1O[C@@H](N2C=CC(N)=NC2=O)[C@H](O)[C@@H]1OP(=O)([O-])OC[C@H]1O[C@@H](N2C=NC3=C(N)N=CN=C32)[C@H](O)[C@@H]1O
- an L-histidyl-[tRNAHis] (MNXM167415; metacycM:Charged-HIS-tRNAs), C34H42N14O22P3*, charge -2, SMILES [*]OP(=O)([O-])OC[C@H]1O[C@@H](N2C=CC(N)=NC2=O)[C@H](O)[C@@H]1OP(=O)([O-])OC[C@H]1O[C@@H](N2C=CC(N)=NC2=O)[C@H](O)[C@@H]1OP(=O)([O-])OC[C@H]1O[C@@H](N2C=NC3=C(N)N=CN=C32)[C@H](OC(=O)[C@@H]([NH3+])CC2=CNC=N2)[C@@H]1O
- AMP (MNXM728294; chebi:456215), C10H12N5O7P, charge -2, SMILES NC1=NC=NC2=C1N=CN2[C@@H]1O[C@H](COP(=O)([O-])[O-])[C@@H](O)[C@H]1O

The same reaction in each source database:
- MetaCyc RXN-23897: (L-histidyl)adenylate + a tRNAHis => an L-histidyl-[tRNAHis] + AMP + H+
